Reaction: gibberellin A28 + CO2 + succinate = 2-oxoglutarate + 3 H(+) + gibberellin A17 + O2
Mass and charge balanced.

The same reaction in each source database:
- MetaCyc: gibberellin A17 + 2-oxoglutarate + dioxygen => gibberellin A28 + succinate + CO2
- ModelSEED: O2 + 2-Oxoglutarate + GA17 = CO2 + Succinate + GA28

Names: RXN-6546.c
EC numbers: 1.14.11; 1.14.11.-
Source identifiers: MetaCyc RXN-6546, ModelSEED rxn24173
MetaNetX MNXR121861
